Automatic matches of the figure's words to Homo sapiens gene names (unchecked): DROSHA, FBXW7, SCPEP1, DICER1

Caption: . Overview of the RNA interference pathways.The RNAi pathway can be divided into the siRNA and miRNA pathways. The RNAi pathway involves two phases. During the initiation phase the double stranded RNA molecules (ds RNA molecules or pre-miRNAs) are cleaved by the enzyme Dicer. During the execution phase the gene specific inactivation occurs by hybridization to and degradation of the target mRNA (siRNA) or by translation inhibition (miRNA). Ribonucleoprotein (RNP) complexes (e.g. RISC) are essential for this phase.
Paper: microRNAs: a newly described class of encoded molecules that play a role in health and disease. K Felekkis, et al. Hippokratia. 2010 Oct-Dec;14(4):236-240. PMC3031315, F1
Pathway figure: microRNAs: a newly described class of encoded molecules that play a role in health and disease
